butylparaben
Xenopus laevis, Comparative Toxicogenomics Database, MeSH C038091

Interactions in context:
- butylparaben binds to and results in increased activity of NR1I2.L protein (PMID 12198127)
- butylparaben binds to and results in increased activity of NR1I2.S protein (PMID 12198127)
